Possible Homo sapiens genes, matched automatically to the figure's text: NFKB1, BCR, EIF2AK3

Caption: The IL-4-induced alternate pathway operates in parallel with the classical pathway, is blocked by rottlerin, and depends on Lyn. Several key elements of the classical (black arrows) and alternate (green arrows) BCR signalling pathways are shown. Naïve B cells contain only one signalling pathway that is entirely dependent on signalosome elements such as PI-3K or PKCβ. IL-4 treatment produces a new, alternate pathway for BCR signalling that operates in parallel alongside, but does not replace, the classical pathway. The alternate pathway does not utilize signalosome elements but, in contrast to the classical pathway, requires Lyn and a rottlerin-inhibitable factor. Complete interruption of BCR-triggered ERK phosphorylation in IL-4-treated B cells requires separate inhibition of both the classical and the alternate pathways with, for example, the combination of LY294002 plus rottlerin.
Paper: Receptor crosstalk: reprogramming B cell receptor signalling to an alternate pathway results in expression and secretion of the autoimmunity-associated cytokine, osteopontin. T. L. Rothstein, et al. J Intern Med. ;265(6):632-643. PMC2774770, Fig. 2
Pathway figure: The IL-4-induced alternate pathway operates in parallel with the classical pathway, is blocked by rottlerin, and depends on Lyn
